Retinal cone cell development enabled by thrb Drer
GO-CAM causal activity model. Organism: Danio rerio.

Activities:
1. activity of thrb [mutant phenotype: PMID 32569302]
   is causally upstream of or within retinal cone cell development [mutant phenotype: PMID 32569302]

Gene products: thrb